MNXR169993: reaction in the MetaNetX namespace

Reaction: reduced [NADPH--hemoprotein reductase] + O2 + N-(5Z,8Z,11Z,14Z-eicosatetraenoyl)-ethanolamine = oxidized [NADPH--hemoprotein reductase] + N-(14,15-epoxy-5Z,8Z,11Z-eicosatrienoyl)-ethanolamine + H2O
Not balanced or not checked.

The same reaction in each source database:
- Rhea 53148: N-(5Z,8Z,11Z,14Z-eicosatetraenoyl)-ethanolamine + reduced [NADPH--hemoprotein reductase] + O2 = N-(14,15-epoxy-5Z,8Z,11Z-eicosatrienoyl)-ethanolamine + oxidized [NADPH--hemoprotein reductase] + H2O + H(+)
